MFS transporter, NAG-T family, sugar:H+ symporter
KEGG ortholog K26151
Symbol: MFSD11

Genes in model organisms:
- Homo sapiens (human): MFSD11
- Drosophila melanogaster (fruit fly): CG18549
- Caenorhabditis elegans (nematode): C27C12.4, mfsd-11
- Arabidopsis thaliana (thale cress): AT1G18000, AT1G18010
- Rattus norvegicus (rat): Mfsd11
- Oryza sativa japonica (Japanese rice): 4334908
